paraform
Homo sapiens, Comparative Toxicogenomics Database, MeSH C003043

Effects on cell and tissue processes:
- paraform results in decreased mitochondrial electron transport, cytochrome c to oxygen, in A549 Cells, Mitochondria (PMID 30851412)
